impaired, ion channels
Key event 697, AOP-Wiki

Level of organisation: Cellular
Component: process ion channel activity (GO:0005216), object potassium voltage-gated channel subfamily H member 2 (human) (PR:Q12809), action decreased
Component: process ion channel activity (GO:0005216), object ATP-sensitive inward rectifier potassium channel 1 (PR:000001978), action decreased
Downstream events: Altered, Action Potential

Part of:
- Altered ion channel activity leading impaired heart function (AOP 104, as molecular initiating event)